Reaction: Protoporphyrin (MNXM1364477) + ATP (MNXM3) + Mg (MNXM531925) + H2O (WATER) = ADP (MNXM40333) + Mg-protoporphyrin IX (MNXM732749) + phosphate (MNXM9)
Not balanced or not checked.

The same reaction in each source database:
- ModelSEED: H2O + ATP + Protoporphyrin + Mg = ADP + Phosphate + 2 H+ + Mg-protoporphyrin IX

Names: Mg Chelatase; JM_Cre_409; magnesium chelatase
EC numbers: 6.6.1.1 (magnesium chelatase)
Source identifiers: ModelSEED rxn34013
MetaNetX MNXR180502
